RHEA:41123: 1,2-di-(9Z-octadecenoyl)-sn-glycero-3-phospho-(1'-sn-glycerol) + H2O = 1-(9Z-octadecenoyl)-sn-glycero-3-phospho-(1'-sn-glycerol) + (9Z)-octadecenoate + H(+)

Participants:
- 1,2-di-(9Z-octadecenoyl)-sn-glycero-3-phospho-(1'-sn-glycerol) [1,2-dioleoyl-sn-glycero-3-phospho-(1'-sn-glycerol)(1−)]: CHEBI:75163; formula C42H78O10P, charge -1; SMILES CCCCCCCC/C=C\CCCCCCCC(=O)OC[C@H](COP(=O)([O-])OC[C@@H](O)CO)OC(=O)CCCCCCC/C=C\CCCCCCCC
- H2O [water]: CHEBI:15377; formula H2O, charge 0; SMILES O
- 1-(9Z-octadecenoyl)-sn-glycero-3-phospho-(1'-sn-glycerol) [1-(9Z-octadecenoyl)-sn-glycero-3-phospho-(1'-sn-glycerol)(1−)]: CHEBI:72828; formula C24H46O9P, charge -1; SMILES CCCCCCCC/C=C\CCCCCCCC(=O)OC[C@@H](O)COP(=O)([O-])OC[C@@H](O)CO
- (9Z)-octadecenoate [oleate]: CHEBI:30823; formula C18H33O2, charge -1; SMILES CCCCCCCC/C=C\CCCCCCCC(=O)[O-]
- H(+) [hydron]: CHEBI:15378; formula H, charge 1; SMILES [H+]
Reaction SMILES (left to right): CCCCCCCC/C=C\CCCCCCCC(=O)OC[C@H](COP(=O)([O-])OC[C@@H](O)CO)OC(=O)CCCCCCC/C=C\CCCCCCCC.[H]O[H]>>CCCCCCCC/C=C\CCCCCCCC(=O)OC[C@@H](O)COP(=O)([O-])OC[C@@H](O)CO.CCCCCCCC/C=C\CCCCCCCC(=O)[O-].[H+]
Status: approved, chemically balanced.

Enzymes curated in Swiss-Prot (7 proteins, 7 organisms):
- Homo sapiens (Human): PLA2G4A, Cytosolic phospholipase A2 (P47712; physiological direction left-to-right; experimental; PMID:9425121)
- Bos taurus (Bovine): PLA2G4A, Cytosolic phospholipase A2 (A4IFJ5; physiological direction left-to-right; by similarity)
- Equus caballus (Horse): PLA2G4A, Cytosolic phospholipase A2 (O77793; physiological direction left-to-right; by similarity)
- Mus musculus (Mouse): Pla2g4a, Cytosolic phospholipase A2 (P47713; physiological direction left-to-right; by similarity)
- Oryctolagus cuniculus (Rabbit): PLA2G4A, Cytosolic phospholipase A2 (Q9TT38; physiological direction left-to-right; by similarity)
- Pongo abelii (Sumatran orangutan) (Pongo pygmaeus abelii): PLA2G4A, Cytosolic phospholipase A2 (Q5R8A5; physiological direction left-to-right; by similarity)
- Rattus norvegicus (Rat): Pla2g4a, Cytosolic phospholipase A2 (P50393; physiological direction left-to-right; by similarity)

Literature: PMID:9425121
